# 5-Methoxytryptamine
KEGG compound C05659
Also called: 5-MeOT

Properties:
* Formula: C11H14N2O
* Exact mass: 190.1106
* Mol weight: 190.24

Reactions:
* Serotonin + 5-Methyltetrahydrofolate <=> 5-Methoxytryptamine + Tetrahydrofolate (R02912, EC 2.1.1.-)

Pathways:
* Tryptophan metabolism (map00380)

Cross-references:
* CAS: 608-07-1
* PubChem: 7970
* PDB-CCD: F5U[PDBj]
* NIKKAJI: J7.009B
